One subsystem of OptFlux repository model iRsp1095, a genome-scale metabolic model of an organism that the file does not name: 13 reactions.

reaction | equation | compartment | EC | gene rule | PMID
3-hydroxyacyl-CoA dehydrogenase / short chain enoyl-CoA hydratase | (2S,3S)-3-Hydroxy-2-methylbutanoyl-CoA + NAD <-> 2 H + 2-Methylacetoacetyl-CoA + NADH | cytosol | - | - | -
enoyl-CoA hydratase | (S)-3-Hydroxy-3-methylglutaryl-CoA <-> H2O + 3-Methylglutaconyl-CoA | cytosol | - | - | -
3-methylcrotonoyl-CoA carboxylase | HCO3- + ATP + 3-Methylcrotonyl-CoA <-> 3-Methylglutaconyl-CoA + Orthophosphate + ADP | cytosol | - | - | -
3-hydroxyisobutyrate dehydrogenase | (S)-3-Hydroxyisobutyrate + NAD <-> H + NADH + (S)-Methylmalonatesemialdehyde | cytosol | - | - | -
3-hydroxyacyl-CoA dehydrogenase / short chain enoyl-CoA hydratase | (S)-3-Hydroxybutanoyl-CoA <-> (R)-3-Hydroxybutanoyl-CoA | cytosol | - | - | -
3-hydroxyacyl-CoA dehydrogenase / short chain enoyl-CoA hydratase | 3-Hydroxy-5-methylhex-4-enoyl-CoA + NAD <-> H + NADH + 5-Methyl-3-oxo-4-hexenoyl-CoA | cytosol | - | - | -
branched-chain alpha-keto acid dehydrogenase E1 component | 4-Methyl-2-oxopentanoate + H + EnzymeN6-(lipoyl)lysine <-> [Dihydrolipoyllysine-residue(2-methylpropanoyl)transferase] + CO2 | cytosol | - | - | -
RXN1057 | H + [Dihydrolipoyllysine-residue(2-methylpropanoyl)transferase] + CoA <-> 3-Methylbutanoyl-CoA + EnzymeN6-(dihydrolipoyl)lysine | cytosol | - | - | -
RXN1056 | H + [Dihydrolipoyllysine-residue(2-methylpropanoyl)transferase] + CoA <-> EnzymeN6-(dihydrolipoyl)lysine + 2-Methylpropanoyl-CoA | cytosol | - | - | -
RXN1055 | [Dihydrolipoyllysine-residue(2-methylpropanoyl)transferase] + CoA <-> (S)-2-Methylbutanoyl-CoA + EnzymeN6-(dihydrolipoyl)lysine | cytosol | - | - | -
isovaleryl-CoA dehydrogenase | FAD + 3-Methylbutanoyl-CoA <-> H + FADH2 + 3-Methylcrotonyl-CoA | cytosol | - | - | -
branched-chain alpha-keto acid dehydrogenase E1 component | H + 3-Methyl-2-oxobutanoicacid + EnzymeN6-(lipoyl)lysine <-> [Dihydrolipoyllysine-residue(2-methylpropanoyl)transferase] + CO2 | cytosol | - | - | -
branched-chain alpha-keto acid dehydrogenase E1 component | (S)-3-Methyl-2-oxopentanoicacid + H + EnzymeN6-(lipoyl)lysine <-> [Dihydrolipoyllysine-residue(2-methylpropanoyl)transferase] + CO2 | cytosol | - | - | -

Subsystem: Valine, leucine and isoleucine degradation